palmitoleate biosynthesis II (PWY-5366)

Organism: Pseudomonas aeruginosa PAO1
Source: PAMDB

Proteins
delta-9 fatty acid desaturase, DesA delta-9 fatty acid desaturase, DesA (desA, PA0286)

Metabolites
palmitoleate; H+; oxygen; H2O